IMP biosynthesis via de novo pathway in Methylibium petroleiphilum (strain ATCC BAA-1232 / LMG 22953 / PM1)

Class: Purine metabolism

Sub-pathway: 5-amino-1-(5-phospho-D-ribosyl)imidazole-4-carboxamide from 5-amino-1-(5-phospho-D-ribosyl)imidazole-4-carboxylate
Step 1 of 2: Phosphoribosylaminoimidazole-succinocarboxamide synthase, gene purC (Mpe_A0292), UniProt A2SCG5, EC 6.3.2.6
  5-amino-1-(5-phospho-D-ribosyl)imidazole-4-carboxylate + L-aspartate + ATP = (2S)-2-[5-amino-1-(5-phospho-beta-D-ribosyl)imidazole-4-carboxamido]succinate + ADP + phosphate + 2 H(+) [RHEA:22628]
  Evidence for the pathway: by sequence model
